Pathway: tricarboxylic acid cycle
Organism: Gemmatimonas aurantiaca (strain DSM 14586 / JCM 11422 / NBRC 100505 / T-27)

Class: Carbohydrate metabolism

Sub-pathway: succinate from succinyl-CoA (ligase route)
Step 1 of 1: Succinate--CoA ligase [ADP-forming] subunit beta, gene sucC (GAU_1646), UniProt C1A8X8, EC 6.2.1.5
  succinyl-CoA + ADP + phosphate => succinate + ATP + CoA [RHEA:17661]
  succinyl-CoA + GDP + phosphate => GTP + succinate + CoA [RHEA:22120]
  Cofactors: Mg(2+)
  Evidence for the pathway: by sequence model
